MNXR178095: ATP phosphohydrolase (fatty-acyl-CoA-transporting)

Reaction: dodecanoyl-CoA (MNXM1092909) [side 1] + H(+) (MNXM1) [side 2] + ADP (MNXM40333) [side 2] + phosphate (MNXM9) [side 2] = dodecanoyl-CoA (MNXM1092909) [side 2] + ATP (MNXM3) [side 2] + H2O (WATER) [side 2]
Mass and charge balanced. Transport between compartments.
Compounds:
- dodecanoyl-CoA (MNXM1092909; chebi:57375), C33H54N7O17P3S, charge -4, SMILES CCCCCCCCCCCC(=O)SCCNC(=O)CCNC(=O)[C@H](O)C(C)(C)COP(=O)([O-])OP(=O)([O-])OC[C@H]1O[C@@H](N2C=NC3=C2N=CN=C3N)[C@H](O)[C@@H]1OP(=O)([O-])[O-]
- H(+) (MNXM1; mnx:PROTON), H, charge 1, SMILES [H+]
- ADP (MNXM40333; chebi:456216), C10H12N5O10P2, charge -3, SMILES NC1=NC=NC2=C1N=CN2[C@@H]1O[C@H](COP(=O)([O-])OP(=O)([O-])[O-])[C@@H](O)[C@H]1O
- phosphate (MNXM9; chebi:43474), HO4P, charge -2, SMILES [H]OP(=O)([O-])[O-]
- ATP (MNXM3; chebi:30616), C10H12N5O13P3, charge -4, SMILES NC1=NC=NC2=C1N=CN2[C@@H]1O[C@H](COP(=O)([O-])OP(=O)([O-])OP(=O)([O-])[O-])[C@@H](O)[C@H]1O
- H2O (WATER; mnx:WATER), H2O, charge 0, SMILES [H]O[H]
EC numbers: 3.6.3.47 (Transferred entry: 7.6.2.4)

The same reaction in each source database:
- ModelSEED rxn27598 (ATP phosphohydrolase (fatty-acyl-CoA-transporting); 3.6.3.47-RXN.ce.soyexp.LAUROYLCOA-CPD_LAUROYLCOA-CPD; Fatty-acyl-CoA-transporting ATPase; fatty-acyl-CoA-transporting ATPase): H2O [inside] + ATP [inside] + Lauroyl-CoA [inside] = ADP [inside] + Phosphate [inside] + H+ [outside] + Lauroyl-CoA [outside]
- ModelSEED rxn27610 (Fatty-acyl-CoA-transporting ATPase; 3.6.3.47-RXN.cx.brachyexp.LAUROYLCOA-CPD_LAUROYLCOA-CPD; ATP phosphohydrolase (fatty-acyl-CoA-transporting); fatty-acyl-CoA-transporting ATPase): H2O [inside] + ATP [inside] + Lauroyl-CoA [inside] = ADP [inside] + Phosphate [inside] + H+ [outside] + Lauroyl-CoA [outside]
